# polycomb group RING finger protein 1
KEGG ortholog K11487
Symbol: PCGF1, NSPC1

## Pathways
Polycomb repressive complex (map03083)
Signaling pathways regulating pluripotency of stem cells (map04550)

## Functional classification
KEGG Orthology (KO) > Brite Hierarchies > Protein families: genetic information processing > Chromosome and associated proteins
Chromosome and associated proteins > Eukaryotic type > Histone modification proteins > Polycomb repressive complex (PRC) and associated proteins > Noncanonical PRC1 (PRC1.1)

## Genes in model organisms
Homo sapiens (human): PCGF1
Mus musculus (house mouse): Pcgf1
Rattus norvegicus (rat): Pcgf1
Danio rerio (zebrafish): pcgf1

## References
Gong Y et al. NSPc1, a mainly nuclear localized protein of novel PcG family members, has a transcription repression activity related to its PKC phosphorylation site at S183. FEBS Lett 579:115-21 (2005) doi:10.1016/j.febslet.2004.11.056
